Caption: Representation of biotic and abiotic stress effects and adaptive responses in rose (Rosa spp.) plants. Various environmental and biological stresses significantly affect the growth and development of roses. These stressors trigger multiple physiological responses: increased ROS (Reactive Oxygen Species) activation, enhanced antioxidant enzymatic activity, altered hormone signaling pathways, changes in photosynthetic efficiency, modified transpiration rates, disrupted ion balance, altered root-to-shoot ratio, decreased plant growth and yield, and impaired mineral nutrient uptake
Paper: Engineering resilient roses: molecular insights into biotic and abiotic stress adaptation. Hammad Hussain, et al. Hortic Res. 2026 Mar;13(3). PMC12968139, F1
Pathway figure: Representation of biotic and abiotic stress effects and adaptive responses in rose (Rosa spp
